oleate biosynthesis IV (anaerobic)

Organisms with evidence: Mycobacterium tuberculosis H37Rv, Escherichia coli str. K-12 substr. MG1655, Aerococcus viridans, Homo sapiens
Source: MetaCyc

Identifier: PWY-7664
Synonyms: cis-7-hexadecenoate biosynthesis; cis-9-octadecenoate biosynthesis; (7Z)-hexadec-7-enoate biosynthesis; (9Z)-octadec-9-enoate biosynthesis; (7Z)-hexadecenoate biosynthesis; (9Z)-octadecenoate biosynthesis
Pathway class: Oleate Biosynthesis
Expected taxonomic range: Bacteria
Key reactions: (2E)-2-dodec-2-enoyl-[acyl-carrier protein] isomerase

Reaction steps:
1. a (3R)-3-hydroxydodecanoyl-[acp] => a (2E)-dodec-2-enoyl-[acp] + H2O (EC 4.2.1.59; RXN-9533)
   enzyme: (R)-3-hydroxydodecanoyl-[acp] dehydratase [Mycobacterium tuberculosis], encoded by fas (P95029)
   enzyme: (3R)-3-hydroxydodecanoyl-[acyl-carrier protein] dehydratase [Escherichia coli], encoded by fabZ (b0180); located in cytosol
   enzyme: (3R)-3-hydroxydodecanoyl dehydratase [Aerococcus viridans], encoded by fabQ (D4YGY2)
   enzyme: (3R)-3-hydroxydodecanoyl-[acp] dehydratase [Homo sapiens], encoded by HTD2 (P86397); located in mitochondrion, nucleolus
   enzyme: (R)3-hydroxydodecanoyl-[acp]-[acyl-carrier protein]hydro-lyase (trans-dodeca-2-enoyl-[acyl-carrier-protein]-forming), gene not recorded (protein 3-hydroxyacyl-ACP dehydrase monomer)
2. a (2E)-dodec-2-enoyl-[acp] => a (3Z)-dodec-3-enoyl-[acp] (EC 5.3.3.14; RXN-16614)
   enzyme: (2E)-2-dodec-2-enoyl-[acyl-carrier protein] isomerase [Aerococcus viridans], encoded by fabQ (D4YGY2)
3. a (3Z)-dodec-3-enoyl-[acp] + a malonyl-[acp] + H+ => a (5Z)-3-oxo-tetradec-5-enoyl-[acp] + a soluble [acyl-carrier protein] + CO2 (EC 2.3.1.179, 2.3.1.41; RXN-16615)
   enzyme: (5Z)-3-oxo-tetradec-5-enoyl-[acyl-carrier-protein] synthase [Aerococcus viridans], encoded by fabF (D4YGY4)
4. a (5Z)-3-oxo-tetradec-5-enoyl-[acp] + NADPH + H+ => a (3R,5Z)-3-hydroxy-tetradec-5-enoyl-[acp] + NADP+ (EC 1.1.1.100; RXN-16616)
   enzyme: (5Z)-3-oxo-tetradec-5-enoyl-[acyl-carrier-protein] reductase [Aerococcus viridans], encoded by fabG (D4YGY5)
5. a (3R,5Z)-3-hydroxy-tetradec-5-enoyl-[acp] => a (2E,5Z)-tetradeca-2,5-dienoyl-[acp] + H2O (EC 4.2.1.59; RXN-16619)
   enzyme: (3R,5Z)-3-hydroxy-tetradeca-5-enoyl-[acp] dehydratase [Aerococcus viridans], encoded by fabQ (D4YGY2)
6. a (2E,5Z)-tetradeca-2,5-dienoyl-[acp] + NADH + H+ => a (5Z)-tetradec-5-enoyl-[acp] + NAD+ (EC 1.3.1.9; RXN-16620)
   enzyme: (2E,5Z)-tetradeca-2,5-dienoyl-[acp] reductase [Aerococcus viridans], encoded by fabK (D4YGY7)
7. a (5Z)-tetradec-5-enoyl-[acp] + a malonyl-[acp] + H+ => a (7Z)-3-oxo-hexadec-7-enoyl-[acp] + a soluble [acyl-carrier protein] + CO2 (EC 2.3.1.179, 2.3.1.41; RXN-16621)
   enzyme: (7Z)-3-oxo-hexadec-7-enoyl-[acp] synthase [Aerococcus viridans], encoded by fabF (D4YGY4)
8. a (7Z)-3-oxo-hexadec-7-enoyl-[acp] + NADPH + H+ => a (3R,7Z)-3-hydroxy-hexadec-7-enoyl-[acp] + NADP+ (EC 1.1.1.100; RXN-16622)
   enzyme: (7Z)-3-oxo-hexadec-7-enoyl-[acp] reductase [Aerococcus viridans], encoded by fabG (D4YGY5)
9. a (3R,7Z)-3-hydroxy-hexadec-7-enoyl-[acp] => a (2E,7Z)-hexadeca-2,7-dienoyl-[acp] + H2O (EC 4.2.1.59; RXN-16623)
   enzyme: (3R,7Z)-3-hydroxy-hexadec-7-enoyl-[acp] dehydratase [Aerococcus viridans], encoded by fabQ (D4YGY2)
10. a (2E,7Z)-hexadeca-2,7-dienoyl-[acp] + NADH + H+ => a (7Z)-hexadec-7-enoyl-[acp] + NAD+ (EC 1.3.1.9; RXN-16624)
   enzyme: (2E,7Z)-hexadeca-2,7-dienoyl-[acp] [Aerococcus viridans], encoded by fabK (D4YGY7)
11. a (7Z)-hexadec-7-enoyl-[acp] + a malonyl-[acp] + H+ => a (9Z)-3-oxo-octadec-9-enoyl-[acp] + a soluble [acyl-carrier protein] + CO2 (EC 2.3.1.179, 2.3.1.41; RXN-16625)
   enzyme: (9Z)-3-oxo-octadec-9-enoyl-[acp] synthase [Aerococcus viridans], encoded by fabF (D4YGY4)
12. a (9Z)-3-oxo-octadec-9-enoyl-[acp] + NADPH + H+ => a (3R,9Z)-3-hydroxy-octadec-9-enoyl-[acp] + NADP+ (EC 1.1.1.100; RXN-16626)
   enzyme: (9Z)-3-oxo-octadec-9-enoyl-[acp] reductase [Aerococcus viridans], encoded by fabG (D4YGY5)
13. a (3R,9Z)-3-hydroxy-octadec-9-enoyl-[acp] => a (2E,9Z)-octadeca-2,9-dienoyl-[acp] + H2O (EC 4.2.1.59; RXN-16627)
   enzyme: (3R,9Z)-3-hydroxy-octadec-9-enoyl-[acp] dehydratase [Aerococcus viridans], encoded by fabQ (D4YGY2)
14. a (2E,9Z)-octadeca-2,9-dienoyl-[acp] + NADH + H+ => an oleoyl-[acp] + NAD+ (EC 1.3.1.9; RXN-16628)
   enzyme: (2E,9Z)-octadeca-2,9-dienoyl-[acp] reductase [Aerococcus viridans], encoded by fabK (D4YGY7)

Genes (7): fas, fabZ, fabQ, HTD2, fabF, fabG, fabK
